Organism: Homo sapiens

Complexes listed under this subunit:
- NOL9 x2, [this subunit] x4 [PDB; PDB:9dun]

Subunit: LAS1L